# Biotinyl-CoA
KEGG compound C01894

[Properties]
* Formula: C31H50N9O18P3S2
* Exact mass: 993.1928
* Mol weight: 993.83

[Reactions]
* ATP + Biotin + CoA <=> AMP + Diphosphate + Biotinyl-CoA (R01075, EC 6.2.1.11)
* Biotinyl-5'-AMP + CoA <=> AMP + Biotinyl-CoA (R03762, EC 6.2.1.11)

[Pathways]
* Biotin metabolism (map00780)

[Classification]
* Lipids > FA  Fatty acyls > FA07 Fatty esters > FA0705 Fatty acyl CoAs

[Cross-references]
* PubChem: 5007
* ChEBI: 15516
* LIPIDMAPS: LMFA07050291
* J-GLOBAL: J2.734.787H
